MNXR135361: lycopene beta cyclase (LYC)

Reaction: AH2 (MNXM1102421) + beta-zeacarotene (MNXM734701) = all-trans-neurosporene (MNXM1370532) + A (MNXM35)
Not balanced or not checked.
Compounds:
- AH2 (MNXM1102421; seedM:cpd11610)
- beta-zeacarotene (MNXM734701; chebi:27533), C40H58, charge 0, SMILES CC(C)=CCC/C(C)=C/CC/C(C)=C/C=C/C(C)=C/C=C/C=C(C)/C=C/C=C(C)/C=C/C1=C(C)CCCC1(C)C
- all-trans-neurosporene (MNXM1370532; chebi:16833), C40H58, charge 0, SMILES CC(C)=CCC/C(C)=C/C=C/C(C)=C/C=C/C(C)=C/C=C/C=C(C)/C=C/C=C(\C)CC/C=C(\C)CCC=C(C)C
- A (MNXM35; chebi:13193), H4*, charge 0, SMILES [H][*]([H])([H])[H]
EC numbers: 1.14.-.-

The same reaction in each source database:
- ModelSEED rxn06793 (lycopene beta cyclase (LYC); R_R04801_c): H+ + Neurosporene + A = beta-Zeacarotene + AH2
